D-gluconate degradation in Saccharolobus solfataricus (strain ATCC 35092 / DSM 1617 / JCM 11322 / P2) (Sulfolobus solfataricus)

Class: Carbohydrate acid metabolism

Member: D-gluconate/D-galactonate dehydratase, gene gad (SSO3198), UniProt Q97U27, EC 4.2.1.140, 4.2.1.39, 4.2.1.6
  D-gluconate = 2-dehydro-3-deoxy-D-gluconate + H2O [RHEA:21612] PMID:15474024, PMID:15509194
  D-gluconate = 2-dehydro-3-deoxy-D-gluconate + H2O [RHEA:21612] PMID:15474024, PMID:15509194
  D-galactonate = 2-dehydro-3-deoxy-D-galactonate + H2O [RHEA:18649] PMID:15474024, PMID:15509194
  D-galactonate = 2-dehydro-3-deoxy-D-galactonate + H2O [RHEA:18649] PMID:15474024, PMID:15509194
  Cofactors: Mg(2+), Co(2+), Mn(2+), Ni(2+)
  Function: Involved in the degradation of glucose and galactose via the branched variant of the Entner-Doudoroff pathway. Catalyzes the dehydration of gluconate to produce 2-keto-3-deoxygluconate (KDG). It is also able to catalyze the dehydration of galactonate to produce 2-keto-3-deoxygalactonate (KDGal).
  Evidence for the pathway: curator inference
